Pathway figure: Genes whose mRNA expression is suppressed by nicotine in RAW264.7 cells under poly(I:C) stimulation compared with those under poly(I:C) stimulation only are mapped to three gene networks, as predicted by ingenuity pathway analysis (IPA)
Paper: Identification and Characterization of Poly(I:C)-induced Molecular Responses Attenuated by Nicotine in Mouse Macrophages. Wen-Yan Cui, et al. Mol Pharmacol. 2013 Jan;83(1):61-72. PMC3533466, Fig. 1
Candidate Homo sapiens genes, from OCR of the figure and alias matching: LBP, TIRAP, TOLLIP, FADD, AR, IRF7, IFNG, IL6

Caption: Genes whose mRNA expression is suppressed by nicotine in RAW264.7 cells under poly(I:C) stimulation compared with those under poly(I:C) stimulation only are mapped to three gene networks, as predicted by ingenuity pathway analysis (IPA). Cells were stimulated with poly(I:C) at 20 μg/ml with and without prior treatment with 5 μM nicotine and then subjected to quantitative RT-PCR analysis (qRT-PCR) using an array. A total of 51 genes was assayed, including two control genes (β-actin and GAPDH) (). These genes could be classified into three pathways following IPA analysis: (A) TLR3, which is a major receptor for poly(I:C), depends on the TRIF pathway, and leads to activation of IRFs and NF-κB; (B) TLR4, which depends on both the TRIF and MyD88 pathways and mediates bacteria-induced inflammation; and (C) RLR, whose receptor mRNA expression can be induced by TLR3 and that shares similar downstream signaling with TLR3 and plays a key role in virus-induced innate immune responses. mRNA expression of 15 genes was found to be significantly suppressed in RAW264.7 cells when nicotine-treated cells were further challenged with poly(I:C) () compared with the poly(I:C)-only treated cells (P < 0.05). These significantly downregulated genes are highlighted in green in the three pathways described above. For a detailed summary of expression change of each gene, please see .
